Heme O biosynthesis in Pseudomonas syringae pv. tomato (strain ATCC BAA-871 / DC3000)

Class: Porphyrin-containing compound metabolism

Sub-pathway: heme O from protoheme
Step 1 of 1: Protoheme IX farnesyltransferase, gene cyoE (PSPTO_1329), UniProt Q887G7, EC 2.5.1.141
  heme b + (2E,6E)-farnesyl diphosphate + H2O = Fe(II)-heme o + diphosphate [RHEA:28070]
  Location: Cell inner membrane; Multi-pass membrane protein
  Function: Converts heme B (protoheme IX) to heme O by substitution of the vinyl group on carbon 2 of heme B porphyrin ring with a hydroxyethyl farnesyl side group.
  Evidence for the pathway: by sequence model
